MNXR170894: reaction in the MetaNetX namespace

Reaction: a 2'-deoxyguanosine in DNA + methylglyoxal = an N(2)-(1-hydroxy-2-oxopropyl)-2'-deoxyguanosine in DNA
Not balanced or not checked.
Compounds:
- a 2'-deoxyguanosine in DNA (MNXM1090305; rheaG:11367)
- methylglyoxal (MNXM310; chebi:17158), C3H4O2, charge 0, SMILES CC(=O)C=O
- an N(2)-(1-hydroxy-2-oxopropyl)-2'-deoxyguanosine in DNA (MNXM1090982; rheaG:14856)

The same reaction in each source database:
- Rhea 57272: a 2'-deoxyguanosine in DNA + methylglyoxal = an N(2)-(1-hydroxy-2-oxopropyl)-2'-deoxyguanosine in DNA
